# EbA483 regulon

Organism: Azoarcus sp. EbN1
Source: RegPrecise 3
Regulator type: Transcription factor
Size: 4 genes in 2 operons
Method: comparative genomics reconstruction; positions are relative to the first gene's start codon

Regulated operons:
- COG2128-COG2128. Site: CCATGGTACA-(14)-TTTTGGTTCT at -105 (score 8.7). Genes: COG2128 (ebA485): Uncharacterized conserved protein; COG2128 (ebA486): Uncharacterized conserved protein.
- COG2128-COG2128. Site: CCATGGTACA-(14)-TTTTGGTTCT at -105 (score 8.7). Genes: COG2128 (ebA6753): Uncharacterized conserved protein; COG2128 (ebA6752): Uncharacterized conserved protein.

Regulator family: GntR/MocR
Regulator locus tag: ebA483, ebA6755
Regulog: EbA483 - Various Betaproteobacteria
